Pathway figure: TI-related signaling pathways and metabolic processes
Paper: Recent Advances of Trained immunity in Macrophages. Peizhi Li, et al. Int J Biol Sci. 2025;21(12). PMC12435229, F1
Possible Homo sapiens genes, matched automatically to the figure's text: TLR4, NOD2, TLR2, MTOR, MYD88

Caption: TI-related signaling pathways and metabolic processes. Immune inducers such as β-glucan, BCG, LPS, and oxLDL can enter the cytoplasm through different receptors and then activate the Akt-mTOR-HIF1α axis to initiate a series of intracellular cascades that trigger upregulation of various metabolic pathways. These pathways include glycolysis, tricarboxylic acid cycling, OXPHOS, and glutamine decomposition. Metabolites obtained from these pathways, such as fumarate and acetyl-CoA (acetyl-CoA), can in turn mediate epigenetic remodeling of histones; This remodeling left behind epigenetic marks such as H3K4me3, H3K9me3, and H3K27ac. Acetyl-coa also regulates the cholesterol synthesis pathway through mevalonate. BCG, Bacille Calmette-Guérin; LPS, Lipopolysaccharides; oxLDL, oxidized low-density lipoprotein; mTOR, mammalian target for rapamycin; OXPHOS, oxidative phosphorylation; PI3K, Phosphoinositide 3-Kinase; NF-κB, nuclear factor kappa-B; ROS, Reactive oxygen species; ATP, adenosine triphosphate; TCA, tricarboxylic acid cycle
